Target: TRPC7
Organism: Homo sapiens
Identifier: Q9HCX4
Protein name: Short transient receptor potential channel 7

Regulation collected from pathway and interaction resources:
1. PKD2 (Polycystin-2) activates TRPC7 [TRIP; PMID 19812035]
2. PRKG1 (cGMP-dependent protein kinase 1) activates TRPC7 [SIGNOR, TRIP, iPTMnet; PMID 21402151]
3. Phosphorylation at Thr15 by PRKG1 [SIGNOR; PMID 21402151]
4. Binding partners, no direction known: MX1 [HPRD, SPIKE, TRIP; PMID 15757897, 17145710]; TRPC3 [HINT, TRIP; PMID 12032305, 33961781, 12377790, 18502908]

Intercellular roles and location: intracellular, ion channel, plasma membrane, receptor, transmembrane, transporter